Chrna7 (MGI:MGI:99779)
Organism: Mus musculus
Type: Gene Ontology causal activity model

Annotated activities:
- Chrna7 has acetylcholine-gated monoatomic cation-selective channel activity; occurs in corpus striatum [PMID 9495872]
- Chrna7 has acetylcholine-gated monoatomic cation-selective channel activity; occurs in caudate-putamen [PMID 11834293]
- Chrna7 has acetylcholine-gated monoatomic cation-selective channel activity; occurs in hypothalamus [PMID 9037516, PMID 9495872]
- Chrna7 has acetylcholine-gated monoatomic cation-selective channel activity; occurs in hippocampus [PMID 11834293, PMID 9037516, PMID 9364063, PMID 9495872]
- Chrna7 has acetylcholine-gated monoatomic cation-selective channel activity; occurs in corpora quadrigemina [PMID 9037516, PMID 9495872]
- Chrna7 has acetylcholine-gated monoatomic cation-selective channel activity; occurs in superior colliculus [PMID 11834293]
- Chrna7 has acetylcholine-gated monoatomic cation-selective channel activity; occurs in cerebral cortex [PMID 11834293]
- Chrna7 has acetylcholine-gated monoatomic cation-selective channel activity [GO_REF:0000008]
- Chrna7 acts causally upstream of or within ovulation cycle [PMID 1400473]
- Chrna7 acts causally upstream of or within response to food [PMID 15922075]
- Chrna7 acts causally upstream of or within associative learning [PMID 15922075]
- Chrna7 acts causally upstream of or within endocytosis [PMID 16025111]
- Chrna7 acts causally upstream of or within behavioral response to ethanol [PMID 15489024]
- Chrna7 acts causally upstream of or within calcium ion transport [GO_REF:0000008]
- Chrna7 acts causally upstream of or within negative regulation of interleukin-6 production [PMID 12508119]
- Chrna7 acts causally upstream of or within negative regulation of tumor necrosis factor production [GO_REF:0000008, PMID 12508119, PMID 16785311]
- Chrna7 acts causally upstream of or within flagellated sperm motility [PMID 15944242]
- Chrna7 acts causally upstream of or within negative regulation of inflammatory response [PMID 16785311]
- Chrna7 acts causally upstream of or within generation of ovulation cycle rhythm [PMID 15364017]
- Chrna7 acts causally upstream of or within B cell activation [PMID 15963492]
- Chrna7 acts causally upstream of or within synaptic transmission, cholinergic (occurs in hippocampus) [PMID 9364063]
- Chrna7 acts causally upstream of or within regulation of norepinephrine secretion [PMID 10942027]
- Chrna7 acts causally upstream of or within response to ethanol (occurs in CNS neuron (sensu Vertebrata); occurs in cerebral cortex) [PMID 15555774]
- Chrna7 acts causally upstream of or within regulation of membrane potential [GO_REF:0000008]
- Chrna7 acts causally upstream of or within regulation of membrane potential (occurs in hippocampus) [PMID 9364063]
- Chrna7 acts causally upstream of or within T cell activation [PMID 16253349]
- Chrna7 acts causally upstream of or within behavioral response to nicotine [PMID 17470777]
- Chrna7 acts causally upstream of or within response to nicotine [PMID 9495872]
- Chrna7 acts causally upstream of or within monoatomic ion transport (occurs in hippocampus; occurs in CNS neuron (sensu Vertebrata)) [PMID 9364063]
- Chrna7 acts causally upstream of or within memory [PMID 16923147]
- Chrna7 acts causally upstream of or within regulation of inflammatory response [PMID 12508119]
- Chrna7 acts causally upstream of or within regulation of synaptic transmission, dopaminergic [PMID 16772172]
- Chrna7 acts causally upstream of or within negative regulation of interleukin-1 beta production [PMID 12508119]
- Chrna7 acts causally upstream of or within positive regulation of heart rate involved in baroreceptor response to decreased systemic arterial blood pressure [PMID 10942027]
- Chrna7 has protein binding [PMID 11906696]
- Chrna7 has protein binding; input Lypd1 [PMID 19246390]
Other statements:
- CNS neuron (sensu Vertebrata)
- Chrna7 (located in apical plasma membrane (part of epithelial cell of lung; part of right lung epithelium)) [PMID 16033766]
- Chrna7 (located in apical plasma membrane (part of right lung epithelium; part of club cell)) [PMID 16033766]
- Chrna7 (located in axolemma (part of sensory neuron)) [PMID 18458158]
- Chrna7 (located in external side of plasma membrane (part of spleen; part of B cell)) [PMID 15963492]
- Chrna7 (located in membrane (part of brain)) [PMID 11834293]
- Chrna7 (located in membrane) [PMID 19246390]
- Chrna7 (located in plasma membrane) [GO_REF:0000008]
- monoatomic ion transport (occurs in hippocampus) [PMID 10800961]